# Miraxanthin-V
KEGG compound C08557

[Properties]
- Formula: C17H18N2O6
- Exact mass: 346.1165
- Mol weight: 346.33

[Reactions]
- Dopamine + Betalamic acid <=> Miraxanthin-V + H2O (R08835)

[Pathways]
- Betalain biosynthesis (map00965)
- Biosynthesis of secondary metabolites (map01110)

[Classification]
- Phytochemical compounds > Amino acid related compounds > Betalains > Betaxanthins
- Secondary metabolites in pathway maps [br08011.html] > Biosynthetic pathways and modules of secondary metabolites

[Cross-references]
- CAS: 5375-64-4
- PubChem: 10750
- KNApSAcK: C00001598
- NIKKAJI: J412.458H
